Organism: Psychromonadaceae/Aeromonadales
Source: RegPrecise 3
Regulator type: Transcription factor
Regulation mode: repressor (activator)
Genomes: Moritella sp. PE36 (3 genes); Tolumonas auensis DSM 9187 (2 genes)
Most common sites: ATCGATATATAGCTTACTATACAGCGCT, ATCGCTATATAAATAAATATATGGCGTT, TACGCTGTATAGAAATATACATATCGAG

Regulated gene orthologs, most conserved first:
- modA (Molybdate ABC transporter, substrate-binding protein): 2 of 2 genomes (PE36_17160, Tola_1211)
- modB (Molybdate ABC transporter, permease protein): 1 of 2 genomes (PE36_17165)
- modC (Molybdate ABC transporter, ATP-binding protein): 1 of 2 genomes (PE36_17170)
- modE (Molybdate-responsive transcriptional regulator ModE): 1 of 2 genomes (Tola_1199)

Regulog: ModE - Psychromonadaceae/Aeromonadales
Biological process: Molybdenum homeostasis
Effector: Molybdate
Regulator family: ModE
